butane degradation

Organisms with evidence: Thauera butanivorans
Source: MetaCyc
The source copy stores no step order; order and directions below are inferred from shared metabolites.

Identifier: PWY-7780
Pathway class: Carbohydrate Degradation
Expected taxonomic range: Bacteria

Steps:
1. butane + NADH + oxygen + H+ => butan-1-ol + NAD+ + H2O (EC 1.14.13.230; RXN-17638)
   enzyme: butane monooxygenase [Thauera butanivorans], encoded by bmoD (Q8KH14) + bmoB (Q8KQE8) + bmoC (Q8KQE6) + bmoZ (Q8KQE7) + bmoY (Q8KQE9) + bmoX (Q8KQF0); cofactors: a [2Fe-2S] iron-sulfur cluster, binuclear non-heme iron cluster; inhibited by propanoate (irreversible)
2. butan-1-ol + an electron-transfer quinone => 1-butanal + an electron-transfer quinol (EC 1.1.5.11; RXN-17641)
   enzyme: 1-butanol dehydrogenase [Thauera butanivorans], encoded by boh (Q9AGW3); cofactors: pyrroloquinoline quinone; located in periplasm (sensu Gram-negative Bacteria)
3. butan-1-ol + 2 oxidized c-type cytochrome => 1-butanal + 2 reduced c-type cytochrome + 2 H+ (EC 1.1.2.9; RXN-17642)
   enzyme: 1-butanol dehydrogenase (cytochrome c) [Thauera butanivorans], encoded by bdh (Q9AF95); cofactors: pyrroloquinoline quinone, heme c; activated by ammonium, Ca2+; located in periplasm (sensu Gram-negative Bacteria)
   follows step 1
4. 1-butanal + NADH + oxygen => butanoate + NAD+ + H2O (EC 1.14.13.-; RXN-17643)
   enzyme: butanal monooxygenase, gene not recorded; inhibited by pentanoate (competitive)
   follows step 2

Genes (8): bmoD, bmoB, bmoC, bmoZ, bmoY, bmoX, boh, bdh
